MNXR177810: trehalose-trans-keto-mono-mycolate O-mycolyltransferase

Reaction: alpha,alpha-trehalose (MNXM1364185) + arabinogalactan-trans-keto-mycolate (MNXM491560) = a mycobacterial arabinogalactan (MNXM6334) + trehalose-trans-keto-mono-mycolate (MNXM7834)
Not balanced or not checked.
Compounds:
- alpha,alpha-trehalose (MNXM1364185; chebi:16551), C12H22O11, charge 0, SMILES OC[C@H]1O[C@H](O[C@H]2O[C@H](CO)[C@@H](O)[C@H](O)[C@H]2O)[C@H](O)[C@@H](O)[C@@H]1O
- arabinogalactan-trans-keto-mycolate (MNXM491560; seedM:cpd26576), C91H175O8*, charge 0, SMILES [*]O[C@@H]1O[C@H](COC(=O)C(CCCCCCCCCCCCCCCCCCCCCCCCCC)[C@H](O)CCCCCCCCCCCCCCCCC2CC2C(C)CCCCCCCCCCCCCCCCC(=O)C(C)CCCCCCCCCCCCCCCCC)[C@@H](O)[C@@H]1O
- a mycobacterial arabinogalactan (MNXM6334; metacycM:Mycobacterial-Arabinogalactans), C5H9O5*, charge 0, SMILES [*]O[C@@H]1O[C@H](CO)[C@@H](O)[C@@H]1O
- trehalose-trans-keto-mono-mycolate (MNXM7834; metacycM:CPD1G-1354), C98H188O14, charge 0, SMILES CCCCCCCCCCCCCCCCCCCCCCCCCCC(C(=O)OC[C@H]1O[C@H](O[C@H]2O[C@H](CO)[C@@H](O)[C@H](O)[C@H]2O)[C@H](O)[C@@H](O)[C@@H]1O)[C@H](O)CCCCCCCCCCCCCCCCC1CC1C(C)CCCCCCCCCCCCCCCCC(=O)C(C)CCCCCCCCCCCCCCCCC
EC numbers: 2.3.1.-

The same reaction in each source database:
- ModelSEED rxn26576 (trehalose-trans-keto-mono-mycolate O-mycolyltransferase; RXN1G-1637.c): trehalose-trans-keto-mono-mycolate + Mycobacterial-Arabinogalactans = TRHL + arabinogalactan-trans-keto-mycolate
